Pyridoxine 5'-phosphate biosynthesis in Polaromonas naphthalenivorans (strain CJ2)

Class: Cofactor biosynthesis

Sub-pathway: pyridoxine 5'-phosphate from D-erythrose 4-phosphate
Step 3 of 5: Phosphoserine aminotransferase, gene serC (Pnap_2792), UniProt A1VR16, EC 2.6.1.52
  O-phospho-L-serine + 2-oxoglutarate = 3-phosphooxypyruvate + L-glutamate [RHEA:14329]
  4-(phosphooxy)-L-threonine + 2-oxoglutarate = (R)-3-hydroxy-2-oxo-4-phosphooxybutanoate + L-glutamate [RHEA:16573]
  Cofactors: pyridoxal 5'-phosphate
  Location: Cytoplasm
  Evidence for the pathway: by sequence model
